A biochemical reaction

Equation:
N1-(3-Aminopropyl)agmatine + H2O <=> Spermidine + Urea

Compounds:
* H2O (C00001, H2O)
* Urea (C00086, CH4N2O)
* Spermidine (C00315, C7H19N3)
* N1-(3-Aminopropyl)agmatine (C20560, C8H21N5)

Substrate-product pairs:
* Spermidine / N1-(3-Aminopropyl)agmatine (RC00024)
* Urea / N1-(3-Aminopropyl)agmatine (RC00329)

Pathways:
* Arginine and proline metabolism (map00330)
* Metabolic pathways (map01100)
* Biosynthesis of secondary metabolites (map01110)

The reaction described above: N1-aminopropylagmatine amidinohydrolase
KEGG reaction R10347

Enzymes:
* N1-aminopropylagmatine ureohydrolase (EC 3.5.3.24)

Orthologs:
* N1-aminopropylagmatine ureohydrolase (apauh, K27683)

Cross-references:
* RHEA: 35830
